7 reactions in ModelSEED biochemistry, ordered through shared intermediates.

1. rxn23111 | RXN-12696.c | 2-Naphthol + UDP-GLUCOSE => UDP + H+ + 2-naphthol glucoside | EC 2.4.1.35; dG'0 -19.1 +/- 0.4 kcal/mol (eQuilibrator)
2. rxn23110 | RXN-12695.c | Malonyl-CoA + 2-naphthol glucoside <=> CoA + 2-naphthol 6'-O-malonylglucoside | EC 2.3.1.-; dG'0 0.7 +/- 0.6 kcal/mol (eQuilibrator)
3. rxn23114 | RXN-12698.c | 1-Naphthol + UDP-GLUCOSE => UDP + H+ + 1-naphthol glucoside | EC 2.4.1.35; dG'0 -19.1 +/- 0.4 kcal/mol (eQuilibrator)
4. rxn23113 | RXN-12697.c | Malonyl-CoA + 1-naphthol glucoside <=> CoA + 1-naphthol 6'-O-malonylglucoside | EC 2.3.1.-; dG'0 0.7 +/- 0.6 kcal/mol (eQuilibrator)
5. rxn23116 | RXN-12699.c | Malonyl-CoA + 4-methylumbelliferyl glucoside <=> CoA + 4-methylumbelliferone 6'-O-malonylglucoside | EC 2.3.1.-; dG'0 0.7 +/- 0.6 kcal/mol (eQuilibrator)
6. rxn37168 | RXN-12696.c.metaexp.CPD-12575 | UDP-glucose + 2-Naphthol => UDP + H+ + 2-naphthol glucoside | EC 2.4.1.35; dG'0 -18.4 +/- 0.5 kcal/mol (eQuilibrator)
7. rxn37169 | RXN-12698.c.metaexp.CPD-12575 | UDP-glucose + 1-Naphthol => UDP + H+ + 1-naphthol glucoside | EC 2.4.1.35; dG'0 -18.4 +/- 0.5 kcal/mol (eQuilibrator)

These steps belong to the MetaCyc pathway phenolic malonylglucosides biosynthesis.
Classes: Aromatic Compound Biosynthesis; Metabolic Clusters